One lipid class (a kind of alpha-N-glycoloylneuraminosyl-(2->3)-beta-D-galactosyl-(1->4)-N-acetyl-beta-D-glucosaminyl-(1->3)-beta-D-galactosyl-(1->3)-N-acetyl-beta-D-galactosaminyl-(1->4)-[alpha-N-glycoloylneuraminosyl-(2->3)]-beta-D-galactosyl-(1->4)-beta-D-glucosyl-(11')-ceramide(2-)), from SwissLipids.
SMILES: C([C@@H]([C@@H](CCCCCCCCCCCCCCCCC)O)NC(*)=O)O[C@H]1[C@@H]([C@H]([C@@H]([C@H](O1)CO)O[C@H]2[C@@H]([C@H]([C@H]([C@H](O2)CO)O[C@H]3[C@@H]([C@H]([C@H]([C@H](O3)CO)O)O[C@H]4[C@@H]([C@H]([C@H]([C@H](O4)CO)O)O[C@H]5[C@@H]([C@H]([C@@H]([C@H](O5)CO)O[C@H]6[C@@H]([C@H]([C@H]([C@H](O6)CO)O)O[C@@]7(C[C@@H]([C@H]([C@@](O7)([C@@H]([C@@H](CO)O)O)[H])NC(CO)=O)O)C([O-])=O)O)O)NC(C)=O)O)NC(C)=O)O[C@@]8(C[C@@H]([C@H]([C@@](O8)([C@@H]([C@@H](CO)O)O)[H])NC(CO)=O)O)C([O-])=O)O)O)O

This is Ganglioside NeuGc-LacNAc-GM1(NeuGc)(d20:0).